tributyl citrate
Homo sapiens, Comparative Toxicogenomics Database, MeSH C039783

Tributyl citrate results in increased activity of protein:
- NR1I2 (PMID 21742782)

Interactions in context:
- tributyl citrate promotes the reaction [NR1I2 protein results in increased expression of CYP3A4 mRNA] (PMID 21742782)
